A KEGG ortholog group

[Diseases]
  McLeod syndrome (H00655)
  Core neuroacanthocytosis syndromes (H00832)

[Functional classification]
  KEGG Orthology (KO) > Brite Hierarchies > Protein families: signaling and cellular processes > Transporters
  Transporters > Other transporters > Electrochemical potential-driven transporters

The ortholog described above: membrane transport protein XK
KEGG ortholog K19522
Symbol: XK

[Genes in model organisms]
  Homo sapiens (human): XK
  Mus musculus (house mouse): Xk
  Rattus norvegicus (rat): Xk
  Danio rerio (zebrafish): xk

[Cross-references]
  TC: 2.A.112.1.1

[References]
  Ho M et al. Isolation of the gene for McLeod syndrome that encodes a novel membrane transport protein. Cell 77:869-80 (1994) PMID:8004674
  Russo D et al. Association of XK and Kell blood group proteins. J Biol Chem 273:13950-6 (1998) PMID:9593744
